PSAT1
Type: protein
Organism: Homo sapiens
Identifier: Q9Y617
Protein name: Phosphoserine aminotransferase

Curated causal relations that act on it:
- pyridoxal 5'-phosphate(2-) (small molecule) up-regulates the activity of PSAT1 by chemical activation.
  Evidence (PMID 30034403; Arabidopsis thaliana): Phosphoserine aminotransferase (PSAT) is a pyridoxal 5′-phosphate (PLP)-dependent enzyme that catalyzes the conversion of 3-phosphohydroxypyruvate (3-PHP) to 3-phosphoserine (PSer) in an L-glutamate (Glu)-linked reversible transamination reaction.